hsa-miR-34a*
Organism: Homo sapiens
Identifier: MIMAT0004557

Regulation collected from pathway and interaction resources:
1. TP53 (Cellular tumor antigen p53) induces transcription of hsa-miR-34a* [TransmiR; PMID 17656095, 18755897, 18818704, 18834855, 19167416, 19221490, 20170545, 20386864, 20883704, 21909380, 22020437, 22198213, 22844244]
2. EZH2 (Histone-lysine N-methyltransferase EZH2) represses transcription of hsa-miR-34a* [TransmiR; PMID 26136075, 27594424]
3. MYC (Myc proto-oncogene protein) represses transcription of hsa-miR-34a* [TransmiR; PMID 18066065, 19211792]
4. NR1H4 (Bile acid receptor) represses transcription of hsa-miR-34a* [TransmiR; PMID 20185821, 20689156]
5. STAT3 (Signal transducer and activator of transcription 3) represses transcription of hsa-miR-34a* [TransmiR; PMID 24642471, 26036628]
6. TP73 (Tumor protein p73) induces transcription of hsa-miR-34a* [TransmiR; PMID 24256616, 27919789]
7. ZEB1 (Zinc finger E-box-binding homeobox 1) represses transcription of hsa-miR-34a* [TransmiR; PMID 22134354, 22850877]
8. CEBPA (CCAAT/enhancer-binding protein alpha) induces transcription of hsa-miR-34a* [TransmiR; PMID 20889924]
9. CTNNB1 (Catenin beta-1) induces transcription of hsa-miR-34a* [TransmiR; PMID 25792709]
10. E2F3 (Transcription factor E2F3) regulates transcription of hsa-miR-34a* [TransmiR; PMID 21516127]
11. ELK1 (ETS domain-containing protein Elk-1) induces transcription of hsa-miR-34a* [TransmiR; PMID 26667302]
12. FOS (Protein c-Fos) regulates transcription of hsa-miR-34a* [TransmiR; PMID 27235866]
13. FOXO3 (Forkhead box protein O3) induces transcription of hsa-miR-34a* [TransmiR; PMID 28250026]
14. HDAC1 (Histone deacetylase 1) represses transcription of hsa-miR-34a* [TransmiR; PMID 26035691]
15. HDAC4 (Histone deacetylase 4) represses transcription of hsa-miR-34a* [TransmiR; PMID 23658738]
16. HNF4A (Hepatocyte nuclear factor 4-alpha) induces transcription of hsa-miR-34a* [TransmiR; PMID 24766136]
17. KDM4A (Lysine-specific demethylase 4A) represses transcription of hsa-miR-34a* [TransmiR; PMID 24802408]
18. NFKB1 (Nuclear factor NF-kappa-B p105 subunit) induces transcription of hsa-miR-34a* [TransmiR; PMID 22292433]
19. RELA (Transcription factor p65) induces transcription of hsa-miR-34a* [TransmiR; PMID 25200074]
20. SIRT1 (NAD-dependent protein deacetylase sirtuin-1) represses transcription of hsa-miR-34a* [TransmiR; PMID 23658738]
21. SNAI1 (Zinc finger protein SNAI1) represses transcription of hsa-miR-34a* [TransmiR; PMID 22134354]
22. SNAI2 (Zinc finger protein SNAI2) represses transcription of hsa-miR-34a* [TransmiR; PMID 26553365]
23. STAT1 (Signal transducer and activator of transcription 1-alpha/beta) regulates transcription of hsa-miR-34a* [TransmiR; PMID 27235866]
24. TCF4 (Transcription factor 4) induces transcription of hsa-miR-34a* [TransmiR; PMID 25792709]
25. TP63 (Tumor protein 63) induces transcription of hsa-miR-34a* [TransmiR; PMID 24256616]